galactosylceramide-sulfate (cpd37109) in ModelSEED biochemistry

formula C25H45NO11RS, charge -1; SMILES *C(=O)N[C@@H](CO[C@@H]1O[C@H](CO)[C@H](O)[C@H](OS(=O)(=O)[O-])[C@H]1O)[C@H](O)/C=C/CCCCCCCCCCCCC

Synonyms: Cerebroside 3-sulfate(1-); N-acyl-1-beta-D-(3-O-sulfo)-galactosyl-sphing-4-enine; SM4; Sulfatide(1-); an N-acyl-1-beta-D-(3-O-sulfo)-galactosyl-sphing-4-enine

MetaCyc Monogalactosylceramide-Sulfate, galactosylceramide-sulfate; ChEBI 75956

Formed in:
- 3-phosphoadenylylsulfate + A-GALACTOSYLCERAMIDE <=> Adenosine 3-5-bisphosphate + H+ + galactosylceramide-sulfate (rxn43650, EC 2.8.2.11)
- 3-phosphoadenylylsulfate + Cerebroside <=> Adenosine 3-5-bisphosphate + H+ + galactosylceramide-sulfate (rxn49361)
Consumed in:
- H2O + galactosylceramide-sulfate <=> Sulfate + H+ + Cerebroside (rxn49402)